Reaction: alpha,alpha-trehalose + formate = a mycobacterial arabinogalactan + trehalose-trans-methoxy-mono-mycolate
Not balanced or not checked.
Compounds:
- alpha,alpha-trehalose (MNXM1364185; chebi:16551), C12H22O11, charge 0, SMILES OC[C@H]1O[C@H](O[C@H]2O[C@H](CO)[C@@H](O)[C@H](O)[C@H]2O)[C@H](O)[C@@H](O)[C@@H]1O
- formate (MNXM39; chebi:15740), CHO2, charge -1, SMILES [H]C(=O)[O-]
- a mycobacterial arabinogalactan (MNXM6334; metacycM:Mycobacterial-Arabinogalactans), C5H9O5*, charge 0, SMILES [*]O[C@@H]1O[C@H](CO)[C@@H](O)[C@@H]1O
- trehalose-trans-methoxy-mono-mycolate (MNXM7835; metacycM:CPD1G-1346), C98H190O14, charge 0, SMILES CCCCCCCCCCCCCCCCCCCCCCCCCCC(C(=O)OC[C@H]1O[C@H](O[C@H]2O[C@H](CO)[C@@H](O)[C@H](O)[C@H]2O)[C@H](O)[C@@H](O)[C@@H]1O)[C@H](O)CCCCCCCCCCCCCCCC1CC1C(C)CCCCCCCCCCCCCCCC(OC)C(C)CCCCCCCCCCCCCCCCCC

The same reaction in each source database:
- MetaCyc: a mycobacterial arabinogalactan + trehalose-trans-methoxy-mono-mycolate => arabinogalactan-trans-methoxy-mycolate + alpha,alpha-trehalose

Names: trehalose-trans-methoxy-mono-mycolate O-mycolyltransferase
EC numbers: 2.3.1
Source identifiers: MetaCyc RXN1G-1635
MetaNetX MNXR123491
